TrpR regulon
Actinobacillus pleuropneumoniae serovar 7 str. AP76, RegPrecise 3

Biological process: Tryptophan biosynthesis
Effector: Tryptophan
Regulator family: TrpR
Regulator locus tag: APP7_0553
Regulog: TrpR - Pasteurellales
Regulator type: Transcription factor
Regulation mode: repressor
Size: 6 genes in 3 operons
Method: comparative genomics reconstruction; positions are relative to the first gene's start codon

Regulated operons:
Operon aroG
  Site: TGTACTAGTAAAATAGTTCA at -106 (score 6.3)
  aroG (APP7_0666): 2-keto-3-deoxy-D-arabino-heptulosonate-7-phosphate synthase (EC 2.5.1.54)
Operon trpE-trpG-trpD
  Site: TATACTAGTTTAATAGTACG at -48 (score 6.4)
  trpE (APP7_1221): Anthranilate synthase, aminase component (EC 4.1.3.27)
  trpG (APP7_1222): Anthranilate synthase, amidotransferase component (EC 4.1.3.27)
  trpD (APP7_1223): Anthranilate phosphoribosyltransferase (EC 2.4.2.18)
Operon trpB-trpA
  Site: TGTACTATTTTAATAGTGCA at -47 (score 6.7)
  trpB (APP7_0546): Tryptophan synthase beta chain (EC 4.2.1.20)
  trpA (APP7_0547): Tryptophan synthase alpha chain (EC 4.2.1.20)
